A drug

Properties
Formula: C27H32F2N8
Exact mass: 506.2718
Mol weight: 506.59

Efficacy
Antineoplastic, Cyclin-dependent kinase (CDK) inhibitor

Diseases
Breast cancer (HR positive, HER2 negative)

Targets
CDK4/6

Pathways of the targets
Cell cycle (hsa04110)
PI3K-Akt signaling pathway (hsa04151)
Pathways in cancer (hsa05200)
Breast cancer (hsa05224)

Networks
Breast cancer (nt06270)

Metabolism
Enzyme: CYP3A

Class
Antineoplastic
DG03138  CDK inhibitor
Metabolizing enzyme substrate
DG01633  CYP3A/CYP3A4 substrate

This drug is Abemaciclib (JAN/USAN/INN).
KEGG drug D10688
Also called: Verzenio (TN)

Classification
Anatomical Therapeutic Chemical (ATC) classification > L ANTINEOPLASTIC AND IMMUNOMODULATING AGENTS > L01 ANTINEOPLASTIC AGENTS > L01E PROTEIN KINASE INHIBITORS > L01EF Cyclin-dependent kinase (CDK) inhibitors > L01EF03 Abemaciclib
USP drug classification > Antineoplastics > Molecular Target Inhibitors > Cyclin-dependent Kinase (CDK) Inhibitors > Abemaciclib
Therapeutic category of drugs in Japan > 4  Agents affecting cellular function > 42  Antineoplastics > 429  Miscellaneous > 4291  Other Antitumors
Drug groups > Antineoplastic > DG03138  CDK inhibitor
Drug groups > Metabolizing enzyme substrate > DG01633  CYP3A/CYP3A4 substrate
Target-based classification of drugs > Protein kinases > Serine/threonine kinases > CMGC group > CDK4/6
New drug approvals in the USA [br08319.html] > New molecular entities and new therapeutic biological products
New drug approvals in Europe [br08329.html] > European public assessment reports (EPAR) authorised medicine
New drug approvals in Japan [br08318.html] > Drugs with new active ingredients
New drug approvals in the USA, Europe and Japan [br08328.html] > Approval dates by FDA, EMA and PMDA
Drug metabolizing enzymes and transporters [br08309.html] > Drug metabolizing enzymes
Pharmacogenomic biomarkers [br08341.html] > Somatic variations in targeted cancer therapies

Comment
Treatment of advanced cancer
Therapeutic category: 4291
ATC code: L01EF03
Product: D10688<JP/US>

Cross-references
CAS: 1231929-97-7
PubChem: 254741649
PDB-CCD: 6ZV[PDBj]
